sra1 (ZFIN:ZDB-GENE-040625-6)
Organism: Danio rerio
Type: Gene Ontology causal activity model

Annotated activities:
- sra1 acts causally upstream of or within heart contraction [PMID 19064678]